LRP4
Organism: Homo sapiens
Protein name: Low-density lipoprotein receptor-related protein 4

Receptors in cell-cell communication lists:
- AGRN (Agrin): listed by Baccin 2019 (via LIANA); most lists have ligand and receptor the other way round